The route of invariant Natural Killer T (i NKT) cell activation impacts their effector function
The interaction between invariant Natural Killer T cells and the mucosal microbiota. Fatma Zehra Hapil, et al. Immunology. 2018 Oct;155(2):164-175. PMC6142288, F1

The route of invariant Natural Killer T (i NKT) cell activation impacts their effector function. For i NKT cells in unchallenged control mice, i.e. thymus‐derived i NKT cells, three routes of activation have been described. (a) In the direct or antigen‐dependent activation, a strong antigen, usually of foreign origin, binds to CD1d and activates i NKT cells via their semi‐invariant T‐cell receptor (TCR). αGalCer is depicted as an example. This direct activation leads to the production of both T helper type 1 (Th1) cytokines, like interferon‐γ (IFN‐γ) and tumour necrosis factor, and Th2 cytokines, like interleukin‐4 (IL‐4) and IL‐13, by the i NKT cells, which is sometimes referred to as a Th0 response. (b) The indirect or antigen‐independent activation does not require an engagement of TCR, but rather is achieved by the exposure of the i NKT cells to several pro‐inflammatory cytokines alone or in combination. Some cytokines could induce a preferential production of particular cytokines by the i NKT cells, leading to a Th1‐bias (more IFN‐γ and/or less IL‐4), Th2‐bias (more IL‐4, IL‐13 and/or less IFN‐γ), or Th17‐bias (more IL‐17A). The available data indicate a preferential activation of NKT17 cells in the case of the Th17‐bias. However, in the case of the Th1‐ and Th2‐biases it seems more likely that it is the result of a modulation of the i NKT cell cytokine response. (c) In the synergistic pathway the stimulation of i NKT cells depends both on the TCR and on cytokine receptors. In these cases, the stimulation provided by a weak antigen (signal 1) and sub‐optimal cytokine concentrations (signal 3), which are both too weak on their own to drive i NKT cell activation, can act together to achieve the stimulation of the i NKT cells. The antigens bound to CD1d could be of self or foreign origin. In the direct and synergistic pathways, the signal can also be amplified by the up‐regulation of the expression levels of CD1d, and/or self‐antigens., Additionally, signal two, i.e. co‐stimulation/inhibition, can modulate i NKT cell responses.
